Type: small molecule
Organism: Homo sapiens

Targets:
[this small molecule] up-regulates the activity of MCHR1 by chemical activation. PMID 31160049
[this small molecule] up-regulates the activity of MCHR2 by chemical activation. PMID 31160049

Regulator: Melanin-concentrating hormone
Identifier: CHEBI:80254